IGKV2D-30: pathway-derived functional interactions
Reactome functional interaction network. Organism: Homo sapiens.

IGKV2D-30 acts on [catalysis, same complex, shared input] VAV2, VAV3.
IGKV2D-30 acts on [catalysis] C2, C4A, C4B, GAB2, GRAP2, ITK, LAT, LAT2, LCP2, PRKCQ, RAC1, SHC1, TEC.
IGKV2D-30 acts on and is acted on by [activation, catalysis, same complex, shared input] C1QA, C1QB, C1QC.
IGKV2D-30 acts on and is acted on by [catalysis, same complex, shared input] BLNK, BTK, CD247, CD3G, CD79A, CD79B, FCGR1A, FCGR2A, FCGR3A, GRB2, IGHD, IGHG1, IGHG2, IGHG3, IGHG4, IGHM, IGHV, IGHV1-2, IGHV1-46, IGHV1-69, IGHV2-5, IGHV2-70, IGHV3-11, IGHV3-13, IGHV3-23, IGHV3-30, IGHV3-33, IGHV3-48, IGHV3-53, IGHV3-7, IGHV3-9, IGHV4-34, IGHV4-39, IGHV4-59, IGHV7-81, IGKC, NCK1, PLCG1, PLCG2, SH3KBP1, SOS1, VAV1.
IGKV2D-30 acts on and is acted on by [catalysis, shared input] IGKV1-12, IGKV1-16, IGKV1-17, IGKV1-33, IGKV1-39, IGKV1-5, IGKV1D-12, IGKV1D-16, IGKV2-29, IGKV2-30, IGKV2D-28, IGKV2D-40, IGKV3-11, IGKV3-15, IGKV3-20, IGKV3D-20, IGKV4-1, IGKV5-2, IGLC1, IGLC2, IGLC3, IGLC6, IGLC7, IGLV, IGLV1-40, IGLV1-44, IGLV1-47, IGLV1-51, IGLV2-11, IGLV2-14, IGLV2-23, IGLV2-8, IGLV3-1, IGLV3-19, IGLV3-21, IGLV3-25, IGLV3-27, IGLV6-57, IGLV7-43, V1-11, V1-13, V1-16, V1-20, V1-3, V1-5, V1-7, V1-9, V2-11, V2-15, V2-17, V2-19, V2-8, V3-2, V3-3, V3-4, V4-1, V4-2, V4-6, V5-1, V5-4, V5-6.
IGKV2D-30 inhibits (-) and is acted on by [catalysis, inhibition, same complex] LYN.
IGKV2D-30 inhibits (-) and is acted on by [catalysis, inhibition] BLK, FYN.
IGKV2D-30 is acted on by [activation] CRP.
IGKV2D-30 is acted on by [catalysis, inhibition, same complex, shared input] SYK.
IGKV2D-30 is acted on by [catalysis] FGR, HCK, SRC, YES1.
IGKV2D-30 is functionally linked, without direction, to [same complex, same reaction, shared input] CD22, PTPN6.
IGKV2D-30 is functionally linked, without direction, to [same complex, shared input] CRK, DOCK1, ELMO1, ELMO2, FCAMR, FCER1A, FCER1G, FCGR2B, MS4A2, PIK3CA, PIK3CB, PIK3R1, PIK3R2, SERPING1.
IGKV2D-30 is functionally linked, without direction, to [same complex] AMBP, C1R, C1S, IGHA1, IGHA2, IGHE, JCHAIN.
IGKV2D-30 is functionally linked, without direction, to [shared input] ACTR2, ACTR3, ARPC1A, ARPC1B, ARPC2, ARPC3, ARPC4, ARPC5, MYH2, MYO1C.